beta-apo-4'-carotenal dehydrogenase
Rhea reaction RHEA:31515

Enzyme classification: EC 1.2.1.82, beta-apo-4'-carotenal dehydrogenase
Equation: 4'-apo-beta-carotenal + NAD(+) + H2O = neurosporaxanthin + NADH + 2 H(+)
Left side:
- 4'-apo-beta-carotenal [4'-apo-β-carotenal]: CHEBI:53157; formula C35H46O, charge 0; SMILES CC1=C(/C=C/C(C)=C/C=C/C(C)=C/C=C/C=C(C)/C=C/C=C(C)/C=C/C=C(\C)C=O)C(C)(C)CCC1
- NAD(+) [NAD(1−)]: CHEBI:57540; formula C21H26N7O14P2, charge -1; SMILES NC(=O)c1ccc[n+]([C@@H]2O[C@H](COP(=O)([O-])OP(=O)([O-])OC[C@H]3O[C@@H](n4cnc5c(N)ncnc54)[C@H](O)[C@@H]3O)[C@@H](O)[C@H]2O)c1
- H2O [water]: CHEBI:15377; formula H2O, charge 0; SMILES O
Right side:
- neurosporaxanthin [neurosporaxanthin(1−)]: CHEBI:63069; formula C35H45O2, charge -1; SMILES CC1=C(/C=C/C(C)=C/C=C/C(C)=C/C=C/C=C(C)/C=C/C=C(C)/C=C/C=C(\C)C(=O)[O-])C(C)(C)CCC1
- NADH [NADH(2−)]: CHEBI:57945; formula C21H27N7O14P2, charge -2; SMILES NC(=O)C1=CN([C@@H]2O[C@H](COP(=O)([O-])OP(=O)([O-])OC[C@H]3O[C@@H](n4cnc5c(N)ncnc54)[C@H](O)[C@@H]3O)[C@@H](O)[C@H]2O)C=CC1
- 2 x H(+) [hydron]: CHEBI:15378; formula H, charge 1; SMILES [H+]
Reaction SMILES (left to right): [H]C(=O)/C(C)=C/C=C/C(C)=C/C=C/C(C)=C/C=C/C=C(C)/C=C/C=C(C)/C=C/C1=C(C)CCCC1(C)C.NC(=O)C1=CC=C[N+]([C@@H]2O[C@H](COP(=O)([O-])OP(=O)([O-])OC[C@H]3O[C@@H](N4C=NC5=C4N=CN=C5N)[C@H](O)[C@@H]3O)[C@@H](O)[C@H]2O)=C1.[H]O[H]>>CC1=C(/C=C/C(C)=C/C=C/C(C)=C/C=C/C=C(C)/C=C/C=C(C)/C=C/C=C(\C)C(=O)[O-])C(C)(C)CCC1.NC(=O)C1=CN([C@@H]2O[C@H](COP(=O)([O-])OP(=O)([O-])OC[C@H]3O[C@@H](N4C=NC5=C4N=CN=C5N)[C@H](O)[C@@H]3O)[C@@H](O)[C@H]2O)C=CC1.[H+].[H+]
Status: approved, chemically balanced.
Gene Ontology function: GO:0004029 aldehyde dehydrogenase (NAD+) activity
Cross-references: MetaCyc RXN-11998; KEGG R09783
Specific form of: an aldehyde + NAD(+) + H2O = a carboxylate + NADH + 2 H(+) (RHEA:16185)

Enzymes curated in Swiss-Prot (2 proteins, 2 organisms):
- Gibberella fujikuroi (strain CBS 195.34 / IMI 58289 / NRRL A-6831) (Bakanae and foot rot disease fungus) (Fusarium fujikuroi): carD, Beta-apo-4'-carotenal oxygenase (F6IBC7; physiological direction left-to-right; experimental; PMID:21749649)
- Neurospora crassa (strain ATCC 24698 / 74-OR23-1A / CBS 708.71 / DSM 1257 / FGSC 987): ylo-1, Beta-apo-4'-carotenal oxygenase (Q1K615; experimental; PMID:18627463)

Literature: PMID:21749649, PMID:18627463
